A drug

Properties:
- Formula: C14H20N2O3S
- Exact mass: 296.1195
- Mol weight: 296.39

Efficacy:
- Antidiabetic, Hypoglycemic

Class:
- Antidiabetic agent
- DG01508  Sulfonylurea receptor agonist
- DG01734  Sulfonylurea
- DG02044  Hypoglycemic agent
- DG01734  Sulfonylurea

The drug described above: Glycyclamide (INN)
KEGG drug D02426
Also called: Tolcyclamide

Classification:
- Drug groups > Antidiabetic agent > DG01508  Sulfonylurea receptor agonist > DG01734  Sulfonylurea
- Drug groups > Antidiabetic agent > DG02044  Hypoglycemic agent > DG01734  Sulfonylurea

Comment:
- sulfonylurea

Cross-references:
- CAS: 664-95-9
- PubChem: 7849484
- LigandBox: D02426
- J-GLOBAL: J60.488G
